OptFlux repository model iMA871: Glucoamylase production
Organism: an organism that the file does not name
1 reaction.

1. Artifical protein synthesis reaction
   0.19 L-Lysine_C6H14N2O2 [cytoplasm] + 0.322 L-Phenylalanine_C9H11NO2 [cytoplasm] + 0.044 L-Methionine_C5H11NO2S [cytoplasm] + 0.951 L-Alanine_C3H7NO2 [cytoplasm] + 0.702 L-Leucine_C6H13NO2 [cytoplasm] + 1.272 L-Serine_C3H7NO3 [cytoplasm] + 0.614 L-Valine_C5H11NO2 [cytoplasm] + 0.687 Glycine_C2H5NO2 [cytoplasm] + 0.059 L-Histidine_C6H9N3O2 [cytoplasm] + 0.146 L-Cysteine_C3H7NO2S [cytoplasm] + 1.082 L-Threonine_C4H9NO3 [cytoplasm] + 0.644 L-Aspartate_C4H7NO4 [cytoplasm] + 0.351 L-Isoleucine_C6H13NO2 [cytoplasm] + 0.38 L-Glutamate_C5H9NO4 [cytoplasm] + 0.366 L-Asparagine_C4H8N2O3 [cytoplasm] + 0.278 L-Tryptophan_C11H12N2O2 [cytoplasm] + 40.39 ATP_C10H16N5O13P3 [cytoplasm] + 0.307 L-Arginine_C6H14N4O2 [cytoplasm] + 0.395 L-Tyrosine_C9H11NO3 [cytoplasm] + 0.322 L-Proline_C5H9NO2 [cytoplasm] + 0.249 L-Glutamine_C5H10N2O3 [cytoplasm] -> 40.49 Orthophosphate_H3O4P [cytoplasm] + Glucoamylase (secreted to the medium) [extracellular] + 40.39 ADP_C10H15N5O10P2 [cytoplasm]